Organism: Arabidopsis thaliana
Source: AGRIS AtRegNet

Targets (3):
- PHV (AT1G30490), Homeobox-leucine zipper family protein / lipid-binding START domain-containing protein: direct, Taylor-Teeples et al. 2014, PMID 25533953
- PHB (AT2G34710), Homeobox-leucine zipper family protein / lipid-binding START domain-containing protein: direct, Taylor-Teeples et al. 2014, PMID 25533953
- REV (AT5G60690), Homeobox-leucine zipper family protein / lipid-binding START domain-containing protein: direct, Taylor-Teeples et al. 2014, PMID 25533953

Regulon: IDD1 regulon
Regulator gene: AT5G66730, C2H2-like zinc finger protein
